Transcription factor: MYBL2 (MYB proto-oncogene like 2)
Organism: Homo sapiens
Source: OmniPath curated transcription factor targets

Targets, with the resources that list them (11):
- MYC (MYC proto-oncogene, bHLH transcription factor): CollecTRI, DoRothEA, ExTRI, FANTOM4, GEREDB, TRRUST; PMID 14769798, 1594249
- CCNA1 (cyclin A1): CollecTRI, DoRothEA, ExTRI, GEREDB, TRRUST; PMID 11264176, 15922873
- CLU (clusterin): CollecTRI, ExTRI, GOA, NTNU.Curated, SIGNOR; PMID 10770937, 15618219
- MYB (MYB proto-oncogene, transcription factor): CollecTRI, DoRothEA, DoRothEA-A, FANTOM4, HTRI, HTRIdb; PMID 7655015
- MYBL2 (MYB proto-oncogene like 2): CollecTRI, DoRothEA, NTNU.Curated, TRRUST; PMID 15922873, 8910512
- NUCLEOLIN (nucleolin multifunctional protein): CollecTRI, DoRothEA, TRRUST; PMID 10660576
- RBP3 (retinol binding protein 3): KEGG
- COL1A1 (collagen type I alpha 1 chain): CollecTRI, DoRothEA, ExTRI, GEREDB, NTNU.Curated, TRRUST; PMID 14613485, 9751116
- PSG1 (pregnancy specific beta-1-glycoprotein 1): CollecTRI, DoRothEA, RegNetwork, TRED, TRRUST; PMID 14613485
- CCND1 (cyclin D1): CollecTRI, DoRothEA, ExTRI, NTNU.Curated, TRRUST; PMID 15922873
- SP1 (Sp1 transcription factor): CollecTRI, DoRothEA, ExTRI, TRRUST; PMID 14613485, 15922873
